Akap13 (MGI:MGI:2676556)
Organism: Mus musculus
Type: Gene Ontology causal activity model

Annotated activities:
- Akap13 acts causally upstream of or within regulation of nuclear receptor-mediated glucocorticoid signaling pathway [PMID 16469733]